cell division protein ZapE
KEGG ortholog K06916
Symbol: zapE

Functional classification
- KEGG Orthology (KO) > Brite Hierarchies > Protein families: genetic information processing > Chromosome and associated proteins
- Chromosome and associated proteins > Prokaryotic type > Chromosome partitioning proteins > Divisome proteins

Genes in model organisms
- Escherichia coli K-12 MG1655: zapE
- Mycobacterium tuberculosis H37Rv: Rv2670c
- Pseudomonas aeruginosa PAO1: PA2353, PA4438, PA4539

Cross-references
- COG: COG1485

References
- Marteyn BS et al. ZapE is a novel cell division protein interacting with FtsZ and modulating the Z-ring dynamics. MBio 5:e00022-14 (2014) doi:10.1128/mBio.00022-14
